UDP-2,4-diacetamido-2,4,6-trideoxy-beta-L-gulose + H2O <=> 2,4-Diacetamido-2,4,6-trideoxy-beta-L-gulose + UDP
KEGG reaction R12564

## Equation
UDP-2,4-diacetamido-2,4,6-trideoxy-beta-L-gulose + H2O <=> 2,4-Diacetamido-2,4,6-trideoxy-beta-L-gulose + UDP

## Compounds
  H2O (C00001, H2O)
  UDP (C00015, C9H14N2O12P2)
  UDP-2,4-diacetamido-2,4,6-trideoxy-beta-L-gulose (C22253, C19H30N4O16P2)
  2,4-Diacetamido-2,4,6-trideoxy-beta-L-gulose (C22254, C10H18N2O5)

## Substrate-product pairs
  UDP / UDP-2,4-diacetamido-2,4,6-trideoxy-beta-L-gulose (RC00005)
  UDP-2,4-diacetamido-2,4,6-trideoxy-beta-L-gulose / 2,4-Diacetamido-2,4,6-trideoxy-beta-L-gulose (RC00078)

## Pathways
  Biosynthesis of various nucleotide sugars (map00541)
  Metabolic pathways (map01100)
  Biosynthesis of nucleotide sugars (map01250)

## Modules
  CMP-8eLeg5Ac7Ac biosynthesis, UDP-GlcNAc => CMP-8eLeg5Ac7Ac (M01008)

## Enzymes
  (EC 3.6.1.-)

## Orthologs
  UDP-2,4-diacetamido-2,4,6-trideoxy-beta-L-gulopyranose hydrolase / UDP-2-acetamido-4-(D-alanylamino)-2,4,6-trideoxy-alpha-D-mannopyranose hydrolase (elg6, lea6, K24283)

## Comment
  UDP-2,4-diacetamido-2,4,6-trideoxy-beta-L-gulose hydrolase
